# ATPAF2
Organism: Homo sapiens
Identifier: Q8N5M1
Protein name: ATP synthase mitochondrial F1 complex assembly factor 2

Regulation collected from pathway and interaction resources:
AR (Androgen receptor) regulates transcription of ATPAF2 [HTRIdb; PMID 20610535]
Binding partners, no direction known: BEGAIN [HINT, HuRI; PMID 25910212]; EBF1 [HINT, HuRI, IntAct; PMID 25910212, 25416956, 32296183]; EWSR1 [HINT, IntAct; PMID 25910212, 25416956, 31515488]; IKZF3 [HINT, HuRI, IntAct; PMID 25910212, 21516116, 25416956, 32296183]; KRT40 [HINT, IntAct; PMID 25910212, 25416956]; LNX1 [HINT, HuRI, IntAct; PMID 25910212, 25416956, 32296183]; LRRFIP2 [HINT, IntAct; PMID 25910212, 25416956, 31515488]; LZTS2 [HINT, IntAct; PMID 25910212, 25416956]; MAGEA6 [HINT, HuRI, IntAct; PMID 25910212, 25416956, 32296183]; PAK5 [HINT, IntAct; PMID 25910212, 25416956, 31515488]; PKP4 [HINT, IntAct; PMID 25910212, 25416956, 31515488]; PRDM14 [HINT, HuRI, IntAct; PMID 25910212, 21516116, 25416956, 32296183]; RPIA [HINT, HuRI, IntAct; PMID 25910212, 25416956, 32296183]; SPG21 [HINT, HuRI, IntAct; PMID 25910212, 33961781, 25416956, 32296183]; TRIM23 [HINT, InnateDB, IntAct; PMID 25910212, 25416956, 31515488]; TRIM27 [HINT, IntAct; PMID 25910212, 25416956]

Intercellular roles and location: intracellular